Plata2010_P_falciparum_iTH366 (BioModels MODEL1007060000): AminoAcids tRNA
Organism: Plasmodium falciparum
4 reactions and 4 genes.

- L Alanine + ATP_C10H12N5O13P3 + tRNA Ala R => L Alanyl tRNA Ala + AMP_C10H12N5O7P + Diphosphate_HO7P2 in the cytosol. Alanine-tRNA_ligase (EC 6.1.1.7), encoded by PF13_0354.
- ATP_C10H12N5O13P3 + L Cysteine + tRNA Cys R => AMP_C10H12N5O7P + L Cysteinyl tRNA Cys + Diphosphate_HO7P2 in the cytosol. Cysteine-tRNA_ligase (EC 6.1.1.16), encoded by PF10_0149.
- ATP_C10H12N5O13P3 + L Histidine + tRNA His R => AMP_C10H12N5O7P + L Histidyl tRNA His + Diphosphate_HO7P2 in the cytosol. Histidine-tRNA_ligase (EC 6.1.1.21), encoded by PF14_0428.
- ATP_C10H12N5O13P3 + L Threonine + tRNA Thr R => AMP_C10H12N5O7P + Diphosphate_HO7P2 + L Threonyl tRNA Thr in the cytosol. Threonine-tRNA_ligase (EC 6.1.1.3), encoded by PF11_0270.